MNXR143045: Three disacharide linked murein units (pentapeptide crosslinked tetrapeptide (A2pm->D-ala) tetrapeptide corsslinked tetrapeptide (A2pm->D-ala)) (middle of chain) exchange

Reaction: three disacharide linked murein units (pentapeptide crosslinked tetrapeptide (A2pm->D-ala) tetrapeptide corsslinked tetrapeptide (A2pm->D-ala)) (middle of chain) [side 1] = three disacharide linked murein units (pentapeptide crosslinked tetrapeptide (A2pm->D-ala) tetrapeptide corsslinked tetrapeptide (A2pm->D-ala)) (middle of chain) [side 2]
Mass and charge balanced. Transport between compartments.
Compounds:
- three disacharide linked murein units (pentapeptide crosslinked tetrapeptide (A2pm->D-ala) tetrapeptide corsslinked tetrapeptide (A2pm->D-ala)) (middle of chain) (MNXM87121; metacycM:CPD0-2296), C114H178N22O59, charge 0, SMILES CC(=O)NC1=COC(CO)C2OC3OC(CO)C(OC4OC(CO)C5OC6OC(CO)C(OC7OC(CO)C(OC8OC(CO)C(O)C(O)C8NC(C)=O)C(OC(C)C(=O)NC(C)C(=O)NC(CCC(=O)O)C(=O)NC(CCCC(N)C(=O)O)C(=O)NC(C)C(=O)NC(C(=O)O)CCCC(NC(=O)C(CCC(=O)O)NC(=O)C(C)NC(=O)C(C)OC5C4NC(C)=O)C(=O)NC(C)C(=O)NC(C(=O)O)CCCC(C(=O)NC(C)C(=O)NC(C)C(=O)O)NC(=O)C(CCC(=O)O)NC(=O)C(C)NC(=O)C(C)OC12)C7NC(C)=O)C(O)C6NC(C)=O)C(O)C3NC(C)=O

The same reaction in each source database:
- BiGG EX_murein5px4px4p_e (Three disacharide linked murein units (pentapeptide crosslinked tetrapeptide (A2pm->D-ala) tetrapeptide corsslinked tetrapeptide (A2pm->D-ala)) (middle of chain) exchange): Three disacharide linked murein units (pentapeptide crosslinked tetrapeptide (A2pm->D-ala) tetrapeptide corsslinked tetrapeptide (A2pm->D-ala)) (middle of chain) [model boundary] = Three disacharide linked murein units (pentapeptide crosslinked tetrapeptide (A2pm->D-ala) tetrapeptide corsslinked tetrapeptide (A2pm->D-ala)) (middle of chain) [extracellular]
